hadhaa (ZFIN:ZDB-GENE-031222-5)
Organism: Danio rerio
Type: Gene Ontology causal activity model

Annotated activities:
- hadhaa acts causally upstream of or within response to bacterium [direct assay: PMID 17055441]